Organism: Homo sapiens
Source: DisGeNet, disease

Members (6):
1. ASPN, CILP, COL11A1, COL9A2, COL9A3, THBS2

Category: Lumbar disc disease